Pathway figure: Schematic involvement of TREK-1/sortilin complex in the 5-HT transmission
Paper: Targeting two-pore domain K+ channels TREK-1 and TASK-3 for the treatment of depression: a new therapeutic concept. M Borsotto, et al. Br J Pharmacol. 2015 Feb;172(3):771-784. PMC4301688, Figure 4

Caption: Schematic involvement of TREK-1/sortilin complex in the 5-HT transmission. Red arrows represent the natural pathway of synthesis, secretion re-uptake of 5-HT (red circles). Black bars represent the pathway that slows down or inhibits the release of 5-HT. Black arrows represent pathways that are beneficial for 5-HT release. TREK-1/sortilin complex is beneficial when spadin is bound. AP, action potential; SERT, 5-HT transporter.
